Reaction: (4S)-limonene (MNXM1372148) + H(+) (MNXM1) + O2 (MNXM735438) + NADPH (MNXM738702) = NADP(+) (MNXM5) + (-)-cis-carveol (MNXM6487) + H2O (WATER)
Mass and charge balanced.

The same reaction in each source database:
- MetaCyc: (4S)-limonene + dioxygen + NADPH + H+ => (-)-cis-carveol + H2O + NADP+
- ModelSEED: NADPH + O2 + H+ + Limonene = H2O + NADP + (4R,6R)-cis-Carveol

Names: (-)-limonene 6-monooxygenase; (-)-limonene 6-hydroxylase; RXN-9465.c
EC numbers: 1.14.13; 1.14.13.48 (Transferred entry: 1.14.14.51)
Source identifiers: MetaCyc RXN-9465, ModelSEED rxn25591
MetaNetX MNXR122835
